Organism: Streptococcus gordonii str. Challis substr. CH1
Source: RegPrecise 3
Regulator type: Transcription factor
Regulation mode: repressor
Size: 7 genes in 1 operons
Method: comparative genomics reconstruction; positions are relative to the first gene's start codon

Regulated operons:
Operon lacA-lacB-lacC-lacD-gatA-gatB-gatC
  Site: GAAAAAAAC-(1)-AACAAATAA at -117 (score 6.5)
  lacA (SGO_1526): Galactose-6-phosphate isomerase, LacA subunit (EC 5.3.1.26)
  lacB (SGO_1525): Galactose-6-phosphate isomerase, LacB subunit (EC 5.3.1.26)
  lacC (SGO_1524): Tagatose-6-phosphate kinase (EC 2.7.1.144)
  lacD (SGO_1523): Tagatose 1,6-diphosphate aldolase (EC 4.1.2.40)
  gatA (SGO_1522): Galactose-specific PTS, EIIA component (EC 2.7.1.69)
  gatB (SGO_1521): Galactose-specific PTS, EIIB component (EC 2.7.1.69)
  gatC (SGO_1520): Galactose-specific PTS, EIIC component (EC 2.7.1.69)

Regulon: LacR regulon
Biological process: Lactose utilization; Galactose utilization
Effector: D-galactose-6-phosphate
Regulator family: DeoR
Regulator locus tag: SGO_1527
Regulog: LacR - Streptococcaceae
